A lipid-related gene of Rattus norvegicus (LIPID MAPS Proteome Database).

Similarity: Belongs to the OSBP family
Similarity: Contains 1 PH domain
GO process: fat cell differentiation (IEA); lipid transport (IEA); positive regulation of sequestering of triglyceride (IEA)
Domains: Oxysterol-binding protein; Oxysterol-binding protein, conserved site; Pleckstrin homology domain; Pleckstrin homology-like domain

This is Osbpl11, oxysterol binding protein-like 11 (Rattus norvegicus).